A drug

Properties:
  Formula: C2HBrClF3
  Exact mass: 195.8902
  Mol weight: 197.38

Efficacy:
  Anesthetic (inhalation)

Metabolism:
  Enzyme: CYP2E1, CYP3A4

Class:
  Neuropsychiatric agent
  DG02030  Anesthetics
  DG02027  General anesthetics
  DG02028  Inhalational anaesthetics
  DG01994  Halogenated hydrocarbons
  Metabolizing enzyme substrate
  DG02855  CYP2E1 substrate
  DG01633  CYP3A/CYP3A4 substrate
  DG02913  CYP3A4 substrate

The drug described above: Halothane (JP19/USP/INN)
KEGG drug D00542
Also called: Fluothane (TN)

Classification:
  Anatomical Therapeutic Chemical (ATC) classification > N NERVOUS SYSTEM > N01 ANESTHETICS > N01A ANESTHETICS, GENERAL > N01AB Halogenated hydrocarbons > N01AB01 Halothane
  Drug groups > Neuropsychiatric agent > DG02030  Anesthetics > DG02027  General anesthetics > DG02028  Inhalational anaesthetics > DG01994  Halogenated hydrocarbons
  Drug groups > Metabolizing enzyme substrate > DG02855  CYP2E1 substrate
  Drug groups > Metabolizing enzyme substrate > DG01633  CYP3A/CYP3A4 substrate > DG02913  CYP3A4 substrate
  Drugs listed in the Japanese Pharmacopoeia > Chemicals
  Drug metabolizing enzymes and transporters [br08309.html] > Drug metabolizing enzymes

Comment:
  Halogenated alkane derivative
  Same as: C07515
  ATC code: N01AB01

Cross-references:
  CAS: 151-67-7
  PubChem: 7847608
  ChEBI: 5615
  LigandBox: D00542
  J-GLOBAL: J2.555K
